Automatic matches of the figure's words to Homo sapiens gene names (unchecked): NRAS, RHO, KRAS, HRAS

Caption: Proposed HG-induced signaling leading to membrane translocation of Rho GTPase protein and down-regulation of CDK inhibitor p21. The schema is derived from the data included in Figs. , , , and . The results in Fig. indicate that the HG milieu leads to the activation and translocation of Ras and Rho GTPases. The data in Figs. and suggest that HG induces proliferation of MCs via inhibition of p21. The results given in Fig. indicate that MCs transfected with dominant-negative RhoA (N19RhoA mutant) show a significant increase in P21, suggesting a relationship between RhoA and p21 in HG-induced MC proliferation.
Paper: 3-Hydroxy-3-methylglutaryl CoA reductase inhibitors prevent high glucose-induced proliferation of mesangial cells via modulation of Rho GTPase/ p21 signaling pathway: Implications for diabetic nephropathy. Farhad R. Danesh, et al. Proc Natl Acad Sci U S A. 2002 Jun 11;99(12):8301-8305. PMC123062, F7
Pathway figure: Proposed HG-induced signaling leading to membrane translocation of Rho GTPase protein and down-regulation of CDK inhibitor p21
